Reaction: ATP + 5-Fluoro-UMP <-> ADP + 5-Fluoro-UDP (SABIO-RK)

Bacillus subtilis: UMP kinase (EC 2.7.4.22), pyrH (O31749). Source: UMP kinase from the Gram-positive bacterium Bacillus subtilis is strongly dependent on GTP for optimal activity (PMID 12869195).
  - 5-Fluoro-UMP + ATP => 5-Fluoro-UDP + ADP; activated by GTP; recombinant; pH 7.4, 30 °C; Km(5-Fluoro-UMP) 0.00012 M, concentration(GTP) 0.0005 M, concentration(5-Fluoro-UMP) 2e-05 to 0.002 M, Vmax 0.0004 mol s^-1 g^-1, concentration(ATP) 0.002 M
Escherichia coli: UMP kinase (EC 2.7.4.22), pyrH (P0A7E9). Source: UMP kinase from the Gram-positive bacterium Bacillus subtilis is strongly dependent on GTP for optimal activity (PMID 12869195).
  - ATP + 5-Fluoro-UMP => 5-Fluoro-UDP + ADP; activated by GTP; pH 7.4, 30 °C; concentration(5-Fluoro-UMP) 2e-05 to 0.002 M, Km(5-Fluoro-UMP) 0.00011 M, Vmax 0.0027 mol s^-1 g^-1, concentration(GTP) 0.0005 M, concentration(ATP) 0.002 M